Ucma (MGI:MGI:1915777)
Organism: Mus musculus
Type: Gene Ontology causal activity model

Annotated activities:
- Ucma acts causally upstream of or within negative regulation of osteoblast differentiation [PMID 18156182]
Other statements:
- Ucma (located in aggresome) [PMID 19819238]
- Ucma (located in extracellular matrix (part of cartilage)) [PMID 18156182]
- Ucma (located in extracellular matrix) [PMID 17707622]
- Ucma (located in extracellular region (part of chondrocyte)) [PMID 19819238]
- Ucma (located in perinuclear region of cytoplasm) [PMID 19819238]